Organism: Homo sapiens
Source: UniProt tissue, tissue

Members (7):
EFNB1, GJC2, GJC3, GLDN, PRX, SCN10A, SH3TC2

Category: Sciatic nerve